A KEGG ortholog group

[Functional classification]
KEGG Orthology (KO) > Not Included in Pathway or Brite > Unclassified: genetic information processing > Replication and repair

The ortholog described above: putative transposase
KEGG ortholog K07496

[Genes in model organisms]
Escherichia coli K-12 MG1655: insQ
Mycobacterium tuberculosis H37Rv: Rv0922, Rv2791c, Rv2885c, Rv2978c, Rv3827c
Synechocystis sp. PCC 6803: slr2062

[Cross-references]
COG: COG0675
